chloramphenicol O-acetyltransferase
Rhea reaction RHEA:18421

Enzyme classification: EC 2.3.1.28, chloramphenicol O-acetyltransferase
Equation: chloramphenicol + acetyl-CoA = chloramphenicol 3-acetate + CoA
Left side:
- chloramphenicol: CHEBI:17698; formula C11H12Cl2N2O5, charge 0; SMILES O=C(N[C@H](CO)[C@H](O)c1ccc([N+](=O)[O-])cc1)C(Cl)Cl
- acetyl-CoA [acetyl-CoA(4−)]: CHEBI:57288; formula C23H34N7O17P3S, charge -4; SMILES CC(=O)SCCNC(=O)CCNC(=O)[C@H](O)C(C)(C)COP(=O)([O-])OP(=O)([O-])OC[C@H]1O[C@@H](n2cnc3c(N)ncnc32)[C@H](O)[C@@H]1OP(=O)([O-])[O-]
Right side:
- chloramphenicol 3-acetate: CHEBI:16730; formula C13H14Cl2N2O6, charge 0; SMILES CC(=O)OC[C@@H](NC(=O)C(Cl)Cl)[C@H](O)c1ccc([N+](=O)[O-])cc1
- CoA [coenzyme A(4−)]: CHEBI:57287; formula C21H32N7O16P3S, charge -4; SMILES CC(C)(COP(=O)([O-])OP(=O)([O-])OC[C@H]1O[C@@H](n2cnc3c(N)ncnc32)[C@H](O)[C@@H]1OP(=O)([O-])[O-])[C@@H](O)C(=O)NCCC(=O)NCCS
Reaction SMILES (left to right): O=C(N[C@H](CO)[C@H](O)C1=CC=C([N+](=O)[O-])C=C1)C(Cl)Cl.CC(=O)SCCNC(=O)CCNC(=O)[C@H](O)C(C)(C)COP(=O)([O-])OP(=O)([O-])OC[C@H]1O[C@@H](N2C=NC3=C2N=CN=C3N)[C@H](O)[C@@H]1OP(=O)([O-])[O-]>>CC(=O)OC[C@@H](NC(=O)C(Cl)Cl)[C@H](O)C1=CC=C([N+](=O)[O-])C=C1.CC(C)(COP(=O)([O-])OP(=O)([O-])OC[C@H]1O[C@@H](N2C=NC3=C2N=CN=C3N)[C@H](O)[C@@H]1OP(=O)([O-])[O-])[C@@H](O)C(=O)NCCC(=O)NCCS
Status: approved, chemically balanced.
Gene Ontology function: GO:0008811 chloramphenicol O-acetyltransferase activity
Cross-references: MetaCyc CHLORAMPHENICOL-O-ACETYLTRANSFERASE-RXN; KEGG R03065

Enzymes curated in Swiss-Prot (29 proteins, 21 organisms):
- Acinetobacter baumannii: cat, Chloramphenicol acetyltransferase (P62579; by sequence model)
- Acinetobacter calcoaceticus subsp. anitratus: cat, Chloramphenicol acetyltransferase (P62578; by sequence model)
- Agrobacterium fabrum (strain C58 / ATCC 33970) (Agrobacterium tumefaciens (strain C58)): cat, Chloramphenicol acetyltransferase (P23364)
- Bacillus pumilus (Bacillus mesentericus): cat86, Chloramphenicol acetyltransferase (P00487; by sequence model)
- Campylobacter coli: Chloramphenicol acetyltransferase (P22782; by sequence model)
- Clostridioides difficile (Peptoclostridium difficile): catD, Chloramphenicol acetyltransferase (P11504; by sequence model)
- Clostridium butyricum: catB, Chloramphenicol acetyltransferase (Q02736; by sequence model)
- Clostridium perfringens: catQ, Chloramphenicol acetyltransferase (P26825; by sequence model); catP, Chloramphenicol acetyltransferase (P26826; by sequence model)
- Escherichia coli: cat3, Chloramphenicol acetyltransferase 3 (P00484; by sequence model); cmlA, Chloramphenicol acetyltransferase 2 (P22615; by sequence model); catB2, Chloramphenicol acetyltransferase (P26838); cat, Chloramphenicol acetyltransferase (P62577; by sequence model)
- Haemophilus influenzae: cat-IIH, Chloramphenicol acetyltransferase 2 (P22616; by sequence model)
- Klebsiella aerogenes (Enterobacter aerogenes): catB4, Chloramphenicol acetyltransferase (P50868)
- Klebsiella sp: cat, Chloramphenicol acetyltransferase (P58777; by sequence model)
- Morganella morganii (Proteus morganii): cat, Chloramphenicol acetyltransferase (P50869)
- Proteus mirabilis: cat, Chloramphenicol acetyltransferase (P07641; by sequence model)
- Pseudomonas aeruginosa (strain ATCC 15692 / DSM 22644 / CIP 104116 / JCM 14847 / LMG 12228 / 1C / PRS 101 / PAO1): cat, Chloramphenicol acetyltransferase (P26841)
- Salmonella typhi: cat, Chloramphenicol acetyltransferase (P62580; by sequence model)
- Staphylococcus aureus: cat, Chloramphenicol acetyltransferase (P00485; by sequence model); cat, Chloramphenicol acetyltransferase (P00486; by sequence model); cat, Chloramphenicol acetyltransferase (P06135; by sequence model); cat, Chloramphenicol acetyltransferase (P36882; by sequence model); Chloramphenicol acetyltransferase (P36883; by sequence model)
- Staphylococcus intermedius: cat, Chloramphenicol acetyltransferase (P25309; by sequence model)
- Streptococcus agalactiae: cat, Chloramphenicol acetyltransferase (Q03058; by sequence model)
- Streptomyces acrimycini: cat, Chloramphenicol acetyltransferase (P20074; by sequence model)
- Vibrio anguillarum (Listonella anguillarum): cat, Chloramphenicol acetyltransferase (P49417; by sequence model)

Literature: PMID:9578552
